Organism: Pectobacterium atrosepticum (strain SCRI 1043 / ATCC BAA-672) (Erwinia carotovora subsp. atroseptica)

Regulator: HTH-type transcriptional regulator BetI, gene betI (ECA1744), UniProt Q6D6E1
  Function: Repressor involved in the biosynthesis of the osmoprotectant glycine betaine. It represses transcription of the choline transporter BetT and the genes of BetAB involved in the synthesis of glycine betaine (By similarity).

Sub-pathway: betaine aldehyde from choline (cytochrome c reductase route)
Step 1 of 1: Oxygen-dependent choline dehydrogenase, gene betA (ECA1746), UniProt Q6D6D9, EC 1.1.99.1, 1.2.1.8
  choline + A = betaine aldehyde + AH2 [RHEA:17433]
  betaine aldehyde + NAD(+) + H2O = glycine betaine + NADH + 2 H(+) [RHEA:15305]
  Cofactors: FAD
  Evidence for the pathway: by sequence model

Sub-pathway: betaine from betaine aldehyde
Step 1 of 1: Betaine aldehyde dehydrogenase, gene betB (ECA1745), UniProt Q6D6E0, EC 1.2.1.8
  betaine aldehyde + NAD(+) + H2O => glycine betaine + NADH + 2 H(+) [RHEA:15305]
  Cofactors: K(+)
  Function: Involved in the biosynthesis of the osmoprotectant glycine betaine. Catalyzes the irreversible oxidation of betaine aldehyde to the corresponding acid.
  Evidence for the pathway: by sequence model

Pathway: betaine biosynthesis via choline pathway (amine and polyamine biosynthesis) in Pectobacterium atrosepticum (strain SCRI 1043 / ATCC BAA-672) (Erwinia carotovora subsp. atroseptica).
